SynGO synapse annotation of Slc8a2
GO-CAM causal activity model. Organism: Rattus norvegicus.
Rationale: The paper reports the cloning and functional characterization of NCX2 as a Ca2+/Na+ exchanger. The authors use 'inside out' patches from Xenopus oocytes expressing NCX2. The patch pipette, facing the extracellular side, contains 8 mM Ca2+ and no Na+. The external solution, facing the cytoplasmic side of the membrane patch, contains 100 mM cesium. Figure 5a shows that a current can be elicited when the cesium is replaced by Na+, in the presence of 1, or 3 microMol Ca2+ in the external solution. When no Ca2+ is present at the external solution, no current is elicited, indicating a requirement of Ca2+ at the cytoplasmic domain of the exchanger. Figure 5b shows that when the Ca2+ is removed from the external solution, the current decays. Figure 5d shows the IV curve for the exchanger. The data presented indicates a function for NCX2 as a Na+/Ca2+ exchanger that is dependent on the ion gradients. rule: NAS_MFCC-BP rationale: Protein has 'calcium:sodium antiporter activity (GO:0005432)' and is localized in the presynaptic membrane (show with high-resolution technique). The inference to term 'calcium:cation antiporter activity involved in regulation of postsynaptic cytosolic calcium ion levels (GO:1905060)' is trivial and non-controversial. Pinf_CC: [P48768] SynGO ID 842 (PMID:16914199, EM). Experimental description: 'A rat genomic library (Stratagene) was then screened with the 0.6-kb probe. Four genomic clones were isolated and subcloned into pBluescript SK'. Sequence analysis showed that one genomic clone, G23-2, overlapped with the 5' end of pRll and also had an apparent codon for the initiating methionine'. * 'We were initially unable to express NCX2 by injection of cRNA into Xenopus oocytes. We thus used the same strategy which improved expression of NCXl by replacing the 3'-untranslated region of NCXl with that of the Na+-glucose cotransporter clone which includes a poly(A)+tail'.

Annotated activities:
1. calcium:monoatomic cation antiporter activity involved in regulation of postsynaptic cytosolic calcium ion concentration, enabled by Slc8a2 [PMID 8021246]

Gene products: Slc8a2